Organism: Homo sapiens

Regulation collected from pathway and interaction resources:
- AR (Androgen receptor) regulates transcription of [this gene product] [HTRIdb; PMID 20610535]
- FOXP3 (Forkhead box protein P3) regulates transcription of [this gene product] [HTRIdb; PMID 20554955]

Intercellular roles and location: intracellular, transmembrane, transmembrane predicted

Target: DENND5B
Identifier: Q6ZUT9
Protein name: DENN domain-containing protein 5B